adora2aa (ZFIN:ZDB-GENE-080723-28)
GO-CAM causal activity model. Organism: Danio rerio.

Annotated activities:
- adora2aa acts causally upstream of or within regulation of type B pancreatic cell proliferation [mutant phenotype: PMID 22608007]
- adora2aa acts causally upstream of or within heart contraction [mutant phenotype: PMID 23341106]
- adora2aa acts causally upstream of or within regulation of cell proliferation involved in tissue homeostasis [mutant phenotype: PMID 22608007]